4-methyl-cyclohexylamine + NADP(+) + H2O = 4-methylcyclohexanone + NH4(+) + NADPH + H(+)
Rhea reaction RHEA:76919

Left side:
- 4-methyl-cyclohexylamine [4-methyl-cyclohexylammonium]: CHEBI:195389; formula C7H16N, charge 1; SMILES CC1CCC([NH3+])CC1
- NADP(+) [NADP(3−)]: CHEBI:58349; formula C21H25N7O17P3, charge -3; SMILES NC(=O)c1ccc[n+]([C@@H]2O[C@H](COP(=O)([O-])OP(=O)([O-])OC[C@H]3O[C@@H](n4cnc5c(N)ncnc54)[C@H](OP(=O)([O-])[O-])[C@@H]3O)[C@@H](O)[C@H]2O)c1
- H2O [water]: CHEBI:15377; formula H2O, charge 0; SMILES O
Right side:
- 4-methylcyclohexanone: CHEBI:195392; formula C7H12O, charge 0; SMILES CC1CCC(=O)CC1
- NH4(+) [ammonium]: CHEBI:28938; formula H4N, charge 1; SMILES [NH4+]
- NADPH [NADPH(4−)]: CHEBI:57783; formula C21H26N7O17P3, charge -4; SMILES NC(=O)C1=CN([C@@H]2O[C@H](COP(=O)([O-])OP(=O)([O-])OC[C@H]3O[C@@H](n4cnc5c(N)ncnc54)[C@H](OP(=O)([O-])[O-])[C@@H]3O)[C@@H](O)[C@H]2O)C=CC1
- H(+) [hydron]: CHEBI:15378; formula H, charge 1; SMILES [H+]
Reaction SMILES (left to right): CC1CCC([NH3+])CC1.NC(=O)C1=CC=C[N+]([C@@H]2O[C@H](COP(=O)([O-])OP(=O)([O-])OC[C@H]3O[C@@H](N4C=NC5=C4N=CN=C5N)[C@H](OP(=O)([O-])[O-])[C@@H]3O)[C@@H](O)[C@H]2O)=C1.[H]O[H]>>CC1CCC(=O)CC1.[H][N+]([H])([H])[H].NC(=O)C1=CN([C@@H]2O[C@H](COP(=O)([O-])OP(=O)([O-])OC[C@H]3O[C@@H](N4C=NC5=C4N=CN=C5N)[C@H](OP(=O)([O-])[O-])[C@@H]3O)[C@@H](O)[C@H]2O)C=CC1.[H+]
Status: approved, chemically balanced.
Comment: Published in: Mayol, O., Bastard, K., Beloti, L., Frese, A., Turkenburg, J.P., Petit, J.L., Mariage, A., Debard, A., Pellouin, V., Perret, A., de Berardinis, V., Zaparucha, A., Grogan, G. and Vergne-Vaxelaire, C. A family of native amine dehydrogenases for the asymmetric reductive amination of ketones. Nature Catalysis 2 (2019) 324–333. DOI:10.1038/s41929-019-0249-z
Specific form of: a secondary alkyl amine + NADP(+) + H2O = a ketone + NH4(+) + NADPH + H(+) (RHEA:74179)
